Reaction: an acylcholine (MNXM5038) + H2O (WATER) = Carboxylic acid (MNXM739620) + choline (MNXM90)
Not balanced or not checked.
Compounds:
- an acylcholine (MNXM5038; chebi:35287), C6H13NO2*, charge 1, SMILES [*]C(=O)OCC[N+](C)(C)C
- H2O (WATER; mnx:WATER), H2O, charge 0, SMILES [H]O[H]
- Carboxylic acid (MNXM739620; seedM:cpd00049), CHO2*, charge 0, SMILES [*]C(=O)O[H]
- choline (MNXM90; chebi:15354), C5H14NO, charge 1, SMILES C[N+](C)(C)CCO

The same reaction in each source database:
- ModelSEED: H2O + Acylcholine = Carboxylic acid + H+ + Choline

Names: Acylcholine acylhydrolase; R01029; cholinesterase
EC numbers: 3.1.1.8 (cholinesterase)
Source identifiers: ModelSEED rxn00757
MetaNetX MNXR147141
